SLC39A8 (solute carrier family 39 (zinc transporter), member 8)
Signalling relations curated in SPIKE. Organism: Homo sapiens.

Upstream: MYC activates (+) SLC39A8 by transcription regulation. MYC putative target genes [Zeller 2006, PMID 17093053]